GINsim logical model, repository saraper/Supplementary_material: IBD_logical_model

The logical model represents the behaviour of intestinal epithelial cells during the chronic stage of inflammatory bowel disease in response to the main cytokines and pathogen-related entities present in the local environment. 

The main cytokines that account for the characteristic cytokine milieu are TNF and IFNg (namely derived from Th1 cells), and IL-17 and IL-22 (namely derived from Th17 cells). Pathways activated by these cytokines are acquired from the psoKC (psoriatic keratinocyte) model created by Eirini Tsirvouli. 

Type I and III interferon signalling is also included in the model, where several of the IBD-associated genes are involved in these pathways (e.g. JAK2, TYK2, STAT1). Moreover, since microbial dysbiosis plays an important role in development and relapse of IBD, some bacterial components are added (LPS, PGN and MDP) as inputs which triggers the activation of PPRs and their downstream pathways.


Species
- LPS: levels 0-1; fixed
- PGN: levels 0-1; fixed
- MDP: levels 0-1; fixed
- NOD2: levels 0-1. Nucleotide-binding oligomerization domain-containing protein 2
- TLR4: levels 0-1. Toll-like receptor 4
- TLR2: levels 0-1. Toll-like receptor 2
- ATG16L1: levels 0-1. Autophagy-related protein 16-1
- TLR3: levels 0-1. Toll-like receptor 3
- dsRNA: levels 0-1; fixed
- MYD88: levels 0-1. Myeloid differentiation primary response protein MyD88
- IRAK_complex: levels 0-1. complex:  Interleukin-1 receptor-associated kinase 1  Interleukin-1 receptor-associated kinase 4 Interleukin-1 receptor-associated kinase-like 2 Interleukin-1 receptor-associated kinase 3
- TRAF6: levels 0-1. TNF receptor-associated factor 6
- NFKB: levels 0-1. complex:  Nuclear factor NF-kappa-B p105 subunit Transcription factor p65
- TNF: levels 0-1. Tumor necrosis factor
- TICAM1: levels 0-1. TIR domain-containing adapter molecule 1
- TBK1: levels 0-1. Serine/threonine-protein kinase TBK1
- IRF_complex: levels 0-1. complex:  Interferon regulatory factor 3  Interferon regulatory factor 7
- IFNB: levels 0-1. Interferon beta
- IFNL1: levels 0-1. Interferon lambda-1
- IL23: levels 0-1. complex:  Interleukin-23 subunit alpha Interleukin-12 subunit beta
- TNFRSF1A: levels 0-1. Tumor necrosis factor receptor superfamily member 1A
- IKBKB: levels 0-1. Inhibitor of nuclear factor kappa-B kinase subunit beta
- TRADD: levels 0-1. Tumor necrosis factor receptor type 1-associated DEATH domain protein
- FADD: levels 0-1. FAS-associated death domain protein
- TRAF2: levels 0-1. TNF receptor-associated factor 2
- RIPK1: levels 0-1. Receptor-interacting serine/threonine-protein kinase 1
- TNF_e: levels 0-1; fixed. Tumor necrosis factor
- NFKBIA: levels 0-1. NF-kappa-B inhibitor alpha
- IL36A: levels 0-1. Interleukin-36 alpha
- IL1B: levels 0-1. Interleukin-1 beta
- IFNB_e: levels 0-1; fixed. Interferon beta
- IFNAR: levels 0-1. Interferon alpha/beta receptor  Interferon alpha/beta receptor 2
- JAK1_TYK2: levels 0-1. Tyrosine-protein kinase JAK1 Non-receptor tyrosine-protein kinase TYK2
- ISGF3: levels 0-1. Signal transducer and activator of transcription factor 1 Signal transducer and activator of transcription factor 2 Interferon regulatory factor 9
- ISG15: levels 0-1. Ubiquitin-like protein ISG15
- CXCL8: levels 0-1. Interleukin-8
- CXCL1: levels 0-1. Growth-regulated alpha protein
- CCL20: levels 0-1. C-C motif chemokine 20
- IL17_e: levels 0-1; fixed. Interleukin-17A
- IL17R: levels 0-1. Interleukin-17 Receptor A Interleukin-17 Receptor C
- TRAF3IP2: levels 0-1. TRAF3IP2/CIKS: E3 ubiquitin ligase TRAF3IP2
- TAK1: levels 0-1. TAK1/ M3K7: Mitogen-Activated Protein Kinase Kinase Kinase 7
- P38: levels 0-1. P38/MAPK14: Mitogen-activated protein kinase 14
- JNK1: levels 0-1. JNK1/ MAPK8: Mitogen-activated protein kinase 8
- AP1: levels 0-1. AP-1 transcription factor complex FOS-JUN
- STAT3: levels 0-1. Signal transducer and activator of transcription 3
- IL22_e: levels 0-1; fixed. Interleukin-22
- IL22R: levels 0-1. Interleukin-22 receptor subunit alpha-1 Interleukin-10 receptor subunit beta
- ROS: levels 0-1. Reactive oxygen species
- STAT1: levels 0-1. Signal transducer and activator of transcription 1-alpha/beta
- AKT: levels 0-1. AKT1: RAC-alpha serine/threonine-protein kinase AKT2: RAC-beta serine/threonine-protein kinase
- CASP8: levels 0-1. Caspase-8
- RIPK3: levels 0-1. Receptor-interacting serine/threonine-protein kinase 3
- PI3K: levels 0-1. PI3K/ PK3CD: Phosphatidylinositol 4,5-bisphosphate 3-kinase catalytic subunit delta isoform
- PTEN: levels 0-1. Phosphatidylinositol 3,4,5-trisphosphate 3-phosphatase and dual-specificity protein phosphatase PTEN
- PTPA: levels 0-1. Serine/threonine-protein phosphatase 2A activator
- IKBKG: levels 0-1. IKBKG/ NEMO: NF-kappa-B essential modulator
- SOCS3: levels 0-1. Suppressor of cytokine signaling 3
- FOXO3: levels 0-1. Forkhead box protein O3
- Flagellin: levels 0-1; fixed
- TLR5: levels 0-1. Toll-like receptor 5
- CREB1: levels 0-1. Cyclic AMP-responsive element-binding protein 1
- NOD1: levels 0-1. Nucleotide-binding oligomerization domain-containing protein 1
- iE_DAP: levels 0-1; fixed
- RIPK2: levels 0-1. Receptor-interacting serine/threonine-protein kinase 2
- COX2: levels 0-1. Cytochrome c oxidase subunit 2
- PGE2: levels 0-1
- DEFA6: levels 0-1. Defensin-6
- CAMP: levels 0-1. Cathelicidin antimicrobial peptide
- TNFAIP3: levels 0-1. TNFAIP3/TNFAP3:Tumor necrosis factor alpha-induced protein 3
- CXCL3: levels 0-1. C-X-C motif chemokine 3
- S100A8: levels 0-1. Protein S100-A8
- S100A9: levels 0-1. Protein S100-A9
- IFNA1_e: levels 0-1; fixed. Interferon alpha-1/13
- IFNG: levels 0-1. Interferon gamma
- IFNG_e: levels 0-1; fixed. Interferon gamma
- IFNGR: levels 0-1. complex:  Interferon gamma receptor 1 Interferon gamma receptor 2
- JAK1_JAK2: levels 0-1. Tyrosine-protein kinase JAK1 Tyrosine-protein kinase JAK2
- IFNA1: levels 0-1. Interferon alpha-1/13
- mTORC1: levels 0-1. mTORC1 complex
- TSC1: levels 0-1. Hamartin
- PPARG: levels 0-1. Peroxisome proliferator-activated receptor gamma
- BAD: levels 0-1. Bcl2-associated agonist of cell death
- CLDN2: levels 0-1. Claudin domain-containing protein 2
- CASP3: levels 0-1. Caspase-3
- IL1R: levels 0-1. complex:  Interleukin-1 receptor type 1 Interleukin-1 receptor accessory protein
- DEFA5: levels 0-1. Defensin alpha 5
- IL1b_e: levels 0-1; fixed. Interleukin-1 beta
- MHC_II: levels 0-1. peptide antigen assembly with MHC class II protein complex
- REG3A: levels 0-1. Regenerating islet-derived protein 3-alpha
- DUOX2: levels 0-1. Dual oxidase 2
- IDO1: levels 0-1. Indoleamine 2,3-dioxygenase 1
- LCN2: levels 0-1. LCN2/NGAL: Neutrophil gelatinase-associated lipocalin
- MMP7: levels 0-1. Matrilysin
- SAA2: levels 0-1. Serum amyloid A-2 protein
- CXCL9: levels 0-1. C-X-C motif chemokine 9
- Tollip: levels 0-1. Toll-interacting protein
- PTPN2: levels 0-1. Tyrosine-protein phosphatase non-receptor type 2
- IFNL1_e: levels 0-1; fixed. Interferon lambda-1
- IFNLR: levels 0-1. Interleukin-10 receptor subunit beta Interferon lambda receptor 1
- ISG20: levels 0-1. Interferon-stimulated gene 20 kDa protein
- IRF1: levels 0-1. Interferon regulatory factor 1
- CXCL10: levels 0-1. C-X-C motif chemokine 10
- CDKN1A: levels 0-1. Cyclin-dependent kinase inhibitor 1

Logical rules
- NOD2: level 1 if MDP; otherwise 0
   inputs: MDP (activates)
- TLR4: level 1 if LPS; otherwise 0
   inputs: LPS (activates)
- TLR2: level 1 if PGN; otherwise 0
   inputs: PGN (activates)
- ATG16L1: level 1 if (NOD2 or NOD1) and not mTORC1; otherwise 0
   inputs: NOD1 (activates), NOD2 (activates), mTORC1 (inhibits)
- TLR3: level 1 if dsRNA; otherwise 0
   inputs: dsRNA (activates)
- MYD88: level 1 if TLR4 or TLR2 or TLR5 or IL1R; otherwise 0
   inputs: TLR4 (activates), TLR5 (activates), TLR2 (activates), IL1R (activates)
- IRAK_complex: level 1 if MYD88 and not Tollip; otherwise 0
   inputs: MYD88 (activates), Tollip (inhibits)
- TRAF6: level 1 if not TNFAIP3 and (IRAK_complex or TRAF3IP2 or TICAM1); otherwise 0
   inputs: TNFAIP3 (inhibits), IRAK_complex (activates), TICAM1 (activates), TRAF3IP2 (activates)
- NFKB: level 1 if not NFKBIA and not PPARG and IKBKB; otherwise 0
   inputs: IKBKB (activates), PPARG (inhibits), NFKBIA (inhibits)
- TNF: level 1 if NFKB or CREB1; otherwise 0
   inputs: CREB1 (activates), NFKB (activates)
- TICAM1: level 1 if TLR3; otherwise 0
   inputs: TLR3 (activates)
- TBK1: level 1 if TICAM1; otherwise 0
   inputs: TICAM1 (activates)
- IRF_complex: level 1 if TBK1; otherwise 0
   inputs: TBK1 (activates)
- IFNB: level 1 if IRF_complex or IRF1; otherwise 0
   inputs: IRF1 (activates), IRF_complex (activates)
- IFNL1: level 1 if IRF_complex; otherwise 0
   inputs: IRF_complex (activates)
- IL23: level 1 if NFKB; otherwise 0
   inputs: NFKB (activates)
- TNFRSF1A: level 1 if TNF_e; otherwise 0
   inputs: TNF_e (activates)
- IKBKB: level 1 if (TRAF2 and RIPK1) or AKT or IKBKG; otherwise 0
   inputs: IKBKG (activates), TRAF2 (activates), RIPK1 (activates), AKT (activates)
- TRADD: level 1 if TNFRSF1A; otherwise 0
   inputs: TNFRSF1A (activates)
- FADD: level 1 if TRADD; otherwise 0
   inputs: TRADD (activates)
- TRAF2: level 1 if TRADD; otherwise 0
   inputs: TRADD (activates)
- RIPK1: level 1 if FADD; otherwise 0
   inputs: TRAF6 (activates), FADD (activates)
- NFKBIA: level 1 if NFKB and not IKBKB; otherwise 0
   inputs: IKBKB (inhibits), NFKB (activates)
- IL36A: level 1 if NFKB or STAT1; otherwise 0
   inputs: STAT1 (activates), NFKB (activates)
- IL1B: level 1 if NFKB or AP1; otherwise 0
   inputs: AP1 (activates), NFKB (activates)
- IFNAR: level 1 if IFNB_e or IFNA1_e; otherwise 0
   inputs: IFNA1_e (activates), IFNB_e (activates)
- JAK1_TYK2: level 1 if (IL22R or IFNAR or IFNLR) and not PTPN2; otherwise 0
   inputs: IFNLR (activates), PTPN2 (inhibits), IFNAR (activates), IL22R (activates)
- ISGF3: level 1 if JAK1_TYK2; otherwise 0
   inputs: JAK1_TYK2 (activates)
- ISG15: level 1 if ISGF3; otherwise 0
   inputs: ISGF3 (activates)
- CXCL8: level 1 if NFKB or STAT3 or AP1; otherwise 0
   inputs: AP1 (activates), NFKB (activates), STAT3 (activates)
- CXCL1: level 1 if NFKB; otherwise 0
   inputs: NFKB (activates)
- CCL20: level 1 if NFKB; otherwise 0
   inputs: NFKB (activates)
- IL17R: level 1 if IL17_e; otherwise 0
   inputs: IL17_e (activates)
- TRAF3IP2: level 1 if IL17R; otherwise 0
   inputs: IL17R (activates)
- TAK1: level 1 if TRAF6 or RIPK2 or (TRAF6 and RIPK1); otherwise 0
   inputs: TRAF6 (activates), RIPK2 (activates), RIPK1 (activates)
- P38: level 1 if JAK1_TYK2 or TAK1; otherwise 0
   inputs: TAK1 (activates), JAK1_TYK2 (activates)
- JNK1: level 1 if TAK1 or JAK1_TYK2; otherwise 0
   inputs: TAK1 (activates), JAK1_TYK2 (activates)
- AP1: level 1 if not PPARG and (P38 or JNK1); otherwise 0
   inputs: JNK1 (activates), PPARG (inhibits), P38 (activates)
- STAT3: level 1 if (mTORC1 or IL22R) and not PTPN2; otherwise 0
   inputs: mTORC1 (activates), PTPN2 (inhibits), IL22R (activates)
- IL22R: level 1 if IL22_e; otherwise 0
   inputs: IL22_e (activates)
- ROS: level 1 if DUOX2; otherwise 0
   inputs: DUOX2 (activates)
- STAT1: level 1 if (JAK1_TYK2 or JAK1_JAK2 or IL22R) and not PTPN2; otherwise 0
   inputs: JAK1_JAK2 (activates), PTPN2 (inhibits), IL22R (activates), JAK1_TYK2 (activates)
- AKT: level 1 if not PTPA and (PI3K or JAK1_TYK2); otherwise 0
   inputs: PTPA (inhibits), PI3K (activates), JAK1_TYK2 (activates)
- CASP8: level 1 if (TRADD and FADD) or STAT1; otherwise 0
   inputs: STAT1 (activates), TRADD (activates), FADD (activates)
- RIPK3: level 1 if RIPK1 and not CASP8; otherwise 0
   inputs: RIPK1 (activates), CASP8 (inhibits)
- PI3K: level 1 if not PTEN and (IL22R or IFNAR or IFNGR or ROS); otherwise 0
   inputs: ROS (activates), IFNGR (activates), PTEN (inhibits), IFNAR (activates), IL22R (activates)
- PTEN: level 1 if not ROS; otherwise 0
   inputs: ROS (inhibits)
- PTPA: level 1 if not ROS; otherwise 0
   inputs: CREB1 (activates), ROS (inhibits)
- IKBKG: level 1 if TRAF6 or TAK1; otherwise 0
   inputs: TRAF6 (activates), TAK1 (activates)
- SOCS3: level 1 if STAT3 or STAT1; otherwise 0
   inputs: STAT1 (activates), STAT3 (activates)
- FOXO3: level 1 if not AKT; otherwise 0
   inputs: AKT (inhibits)
- TLR5: level 1 if Flagellin; otherwise 0
   inputs: Flagellin (activates)
- CREB1: level 1 if AKT; otherwise 0
   inputs: AKT (activates)
- NOD1: level 1 if iE_DAP; otherwise 0
   inputs: iE_DAP (activates)
- RIPK2: level 1 if NOD1 or NOD2; otherwise 0
   inputs: NOD1 (activates), NOD2 (activates)
- COX2: level 1 if STAT3 or NFKB; otherwise 0
   inputs: NFKB (activates), STAT3 (activates)
- PGE2: level 1 if COX2; otherwise 0
   inputs: COX2 (activates)
- DEFA6: level 1 if NFKB or AP1; otherwise 0
   inputs: AP1 (activates), NFKB (activates)
- CAMP: level 1 if NFKB or AP1; otherwise 0
   inputs: AP1 (activates), NFKB (activates)
- TNFAIP3: level 1 if NFKB; otherwise 0
   inputs: NFKB (activates)
- CXCL3: level 1 if NFKB or STAT3; otherwise 0
   inputs: NFKB (activates), STAT3 (activates)
- S100A8: level 1 if STAT3; otherwise 0
   inputs: STAT3 (activates)
- S100A9: level 1 if STAT3; otherwise 0
   inputs: STAT3 (activates)
- IFNG: level 1 if STAT1; otherwise 0
   inputs: STAT1 (activates)
- IFNGR: level 1 if IFNG_e; otherwise 0
   inputs: IFNG_e (activates)
- JAK1_JAK2: level 1 if IFNGR and not PTPN2; otherwise 0
   inputs: IFNGR (activates), PTPN2 (inhibits)
- IFNA1: level 1 if IRF_complex or IRF1; otherwise 0
   inputs: IRF1 (activates), IRF_complex (activates)
- mTORC1: level 1 if AKT and not TSC1; otherwise 0
   inputs: TSC1 (inhibits), AKT (activates)
- PPARG: level 1 if not IKBKB; otherwise 0
   inputs: IKBKB (inhibits)
- BAD: level 1 if not AKT; otherwise 0
   inputs: AKT (inhibits)
- CLDN2: level 1 if STAT1; otherwise 0
   inputs: STAT1 (activates)
- CASP3: level 1 if CASP8 or STAT1; otherwise 0
   inputs: STAT1 (activates), CASP8 (activates)
- IL1R: level 1 if IL1b_e; otherwise 0
   inputs: IL1b_e (activates)
- DEFA5: level 1 if NFKB or AP1; otherwise 0
   inputs: AP1 (activates), NFKB (activates)
- MHC_II: level 1 if STAT1; otherwise 0
   inputs: STAT1 (activates)
- REG3A: level 1 if NFKB or STAT3 or AP1; otherwise 0
   inputs: AP1 (activates), NFKB (activates), STAT3 (activates)
- DUOX2: level 1 if NFKB or STAT1; otherwise 0
   inputs: STAT1 (activates), NFKB (activates)
- IDO1: level 1 if NFKB or STAT1; otherwise 0
   inputs: STAT1 (activates), NFKB (activates)
- LCN2: level 1 if NFKB or STAT3; otherwise 0
   inputs: NFKB (activates), STAT3 (activates)
- MMP7: level 1 if NFKB; otherwise 0
   inputs: NFKB (activates)
- SAA2: level 1 if NFKB; otherwise 0
   inputs: NFKB (activates)
- CXCL9: level 1 if STAT1; otherwise 0
   inputs: STAT1 (activates)
- IFNLR: level 1 if IFNL1_e; otherwise 0
   inputs: IFNL1_e (activates)
- ISG20: level 1 if ISGF3; otherwise 0
   inputs: ISGF3 (activates)
- IRF1: level 1 if STAT1; otherwise 0
   inputs: STAT1 (activates)
- CXCL10: level 1 if STAT1 or NFKB; otherwise 0
   inputs: STAT1 (activates), NFKB (activates)
- CDKN1A: level 1 if AKT; otherwise 0
   inputs: AKT (activates)